Text mining of the figure suggests these Homo sapiens genes: PLAUR, DUSP6, CCNA2, PKD2, SUSD2, POR, CCL8, RPSA, CACNA1H, CXCL10, CXCL9, PLIN2, PRKAA2, TCF3, CD93, NFKBIA, EGR1, SERPINE2, HLA-A, CCL21, AHR, CTNNB1, F2R, ECRG4, CSF2, ITGB1, EGR2, GATA2, TRAF3IP2, ITIH5, IFI27, P2RX4, CDKN3, IKBKG, IFNG, IDO1, IRF5, DEFA3, ITGA8, FBN1, S1PR1, HMMR, NXPE2

Caption: Acrylamide exposure leads to the activation of immune-associated gene networks. A, B Ingenuity Pathway Analysis was used to construct gene interaction networks taking into account cellular localisation that connected key genes (white) with differentially regulated genes (red = up-regulated, green = down-regulated) and enriched categories of diseases and functions. Networks predicted from these data include A haematological system development (16 differentially regulated genes), and B haematological system development and function and immune cell trafficking (14 differentially regulated genes). Initial construction of the network was created in Ingenuity Pathway Analysis and schematics were redrawn using BioRender software (BioRender)
Paper: Transcriptomic analysis of the seminal vesicle response to the reproductive toxicant acrylamide. David A. Skerrett-Byrne, et al. BMC Genomics. 2021;22:728. PMC8499523, F6
Pathway figure: Transcriptomic analysis of the seminal vesicle response to the reproductive toxicant acrylamide
